ICI 118551
Canis lupus familiaris, Comparative Toxicogenomics Database, MeSH C026777

Effects on cell and tissue processes:
- ICI 118551 inhibits the reaction [Epinephrine results in decreased histamine secretion mediated by immunoglobulin], in Mast Cells (PMID 2468293)
- ICI 118551 inhibits the reaction [Isoproterenol affects regulation of membrane potential], in Saphenous Vein, Muscle, Smooth, Vascular (PMID 7529310)
